2'-deoxy-α-D-ribose 1-phosphate degradation (MetaCyc pathway)

3 reactions in ModelSEED biochemistry, ordered through shared intermediates.

1. deoxyribose-1-phosphate <=> DEOXY-RIBOSE-5P
  D-deoxyribose 1,5-phosphomutase, rxn19378; EC 5.4.2.7
2. DEOXY-RIBOSE-5P <=> Acetaldehyde + Glyceraldehyde3-phosphate
  deoxyribose-phosphate aldolase, rxn19461; EC 4.1.2.4; dG'0 4.9 +/- 0.1 kcal/mol (openTECR)
3. NAD + CoA + Acetaldehyde <=> NADH + Acetyl-CoA + H+
  acetaldehyde:NAD+ oxidoreductase (CoA-acetylating), rxn00171; EC 1.2.1.10; dG'0 -4.9 +/- 0.6 kcal/mol (openTECR)

Classes: Pyrimidine Nucleotide Degradation; Nucleoside and Nucleotide Degradation; Sugar Degradation; Carbohydrate Degradation; Degradation/Utilization/Assimilation

Contained in: superpathway of pyrimidine deoxyribonucleosides degradation; superpathway of purine deoxyribonucleosides degradation